Organism: Homo sapiens
EC: 3.1.4.-
Specific function: Hydrolyzes lysoglycerophospholipids to produce lysophosphatidic acid (LPA) and the corresponding amines (PubMed:27637550). Shows a preference for 1-O-alkyl-sn-glycero-3-phosphocholine (lyso-PAF), lysophosphatidylcholine (lyso-PC) and N-acylethanolamine lysophospholipids (PubMed:27637550). Does not display glycerophosphodiester phosphodiesterase activity, since it cannot hydrolyze either glycerophosphoinositol or glycerophosphocholine.
Domains: GDPD (PF03009)

Associated metabolites:
1-O-Hexadecyl-sn-glycero-3-phosphocholine; Lysophosphatidylcholine

Pathways:
Ether lipid metabolism (map00565)

Gene Ontology:
Biological process: phosphatidylcholine catabolic process; N-acylethanolamine metabolic process; glycerophospholipid catabolic process
Cellular component: endoplasmic reticulum membrane; endoplasmic reticulum; perinuclear region of cytoplasm; integral to membrane; extracellular vesicular exosome
Molecular function: phosphoric diester hydrolase activity; lysophospholipase activity; metal ion binding

References:
PMID 14702039, PMID 15489334, PMID 15616553, PMID 27637550

Protein: Lysophospholipase D GDPD3 (gene GDPD3, UniProt Q7L5L3, HMDBP12176); also called Glycerophosphodiester phosphodiesterase 7, Glycerophosphodiester phosphodiesterase domain-containing protein 3